GYS2 (Homo sapiens): relations recorded in INOH
The pairs below are inferred automatically from reactions and complexes. Any citations are for those, not for the pair itself. Where INOH names a whole class, such as kinases, every member is listed, tested or not.

GYS2 controls consumption of UDP-D-glucose [PMID 17478001].
GYS2 controls production of UTP [PMID 17478001].